Regulon: Cobalamin regulon
Organism: Clostridium nexile DSM 1787
Source: RegPrecise 3
Regulator type: RNA regulatory element
Size: 6 genes in 1 operons
Method: comparative genomics reconstruction; positions are relative to the first gene's start codon
Biological process: Cobalamin biosynthesis
Effector: Adenosylcobalamin
Regulator family: RF00174
Regulog: Cobalamin - Clostridiaceae

Regulated operons:
Operon CLONEX_02595-CLONEX_02596-CLONEX_02597-cbrV-cbrU-cbrT
  Element: AGAGTGAAAATGTAT... at -393 (score 110.5)
  CLONEX_02595: hypothetical protein
  CLONEX_02596: hypothetical protein
  CLONEX_02597: hypothetical protein
  cbrV (CLONEX_02598): Transmembrane component CbrV of energizing module of predicted cobalamin ECF transporter
  cbrU (CLONEX_02599): Duplicated ATPase component CbrU of energizing module of predicted cobalamin ECF transporter
  cbrT (CLONEX_02600): Substrate-specific component CbrT of predicted cobalamin ECF transporter
